Pathway figure: G protein-coupled receptors (GPCRs): advances in structures, mechanisms, and drug discovery
Paper: G protein-coupled receptors (GPCRs): advances in structures, mechanisms, and drug discovery. Mingyang Zhang, et al. Signal Transduct Target Ther. 2024;9:88. PMC11004190, F3
Text mining of the figure suggests these Homo sapiens genes: MTG1, GRK1, GRK4, GRK5, GRK6, GRK7, GRK2, GRK3, FZD4, NMUR1, LPAR3, LGR6, MRGPRX3, MRGPRX4, GPR151, OXER1, GPRC6A, MRGPRX1, VN1R17P, GPR166P, GRM1, GRM2, GRM3, GRM4, GRM5, GRM6, GRM7, GRM8, CASR, GABBR1, GABBR2, GPR156, GPR158, GPR179, GPRC5A, GPRC5B, GPRC5C, GPRC5D, MAP3K5, MAPK10, AKT1, AKT2, AKT3, EPHB2, MAPK1, MAPK3, ZHX2, ARAF, BRAF, RAF1, MAP2K7, MAP2K1, MAP2K2, CAMP

Caption: a Schematic representation of GPCR activation process. Upon agonist (red circle) binding, the receptor proceeds into a pre-activation state coupling with the G protein heterotrimer, where the exchange of GDP and GTP in G protein α subunit leads to G protein dissociation and mediate G protein signaling pathway. The phosphorylation of the receptor C-terminal tail by GRK binding promotes arrestin recruitment and signaling. When the antagonists (blue circle) bind, the receptor stabilizes in an inactive state. b Crosstalk of downstream pathway of Gs, Gq, Gi and arrestin
